SCD (Homo sapiens): relations recorded in Comparative Toxicogenomics Database
Gene-to-gene relations here were derived automatically, often by joining two papers through a shared chemical. They need not mean that one gene acts on the other.

SCD has its expression controlled by EPAS1 [PMID 24503013]; FGF7; HIF1A [PMID 24503013, 29476730]; IL1B [PMID 32613381]; INS [PMID 32613381]; MARVELD1 [PMID 27447558]; MIR26A1 [PMID 30402207]; NAT10 [PMID 35877022]; NLRP3 [PMID 36423729]; NR1H3 [PMID 7909540, 10400691, 11090131, 11414710, 14967823, 16943421 and 5 more]; TNF [PMID 30547786, 32613381]; TP53 [PMID 17982676, 26512780]; TP73.
SCD is affected by (-)-epigallocatechin 3-gallate [PMID 22079256]; 1-naphthyl isothiocyanate [PMID 27344345]; 17beta-estradiol [PMID 15757668, 19167446, 26164745]; 2,2',4,4'-Tetrabromodiphenyl ether [PMID 30202865]; 2,3,7,8-tetrachlorodibenzodioxine [PMID 15644576, 16704738, 20106945, 31225620, 32109520, 34747641]; 2,3-dimethoxynaphthalene-1,4-dione [PMID 17547211]; 25-hydroxycholesterol [PMID 27447558]; 3,4-dichloroaniline [PMID 24172598]; 4,4'-sulfonyldiphenol [PMID 27685785, 34186270]; 5-fluorouracil [PMID 17039268, 17982676]; 9-cis-retinoic acid [PMID 11397803]; Bisphenol B [PMID 34186270]; CGP 52608 [PMID 28238834]; Citalopram [PMID 16324787]; Citalopram analog [PMID 16324787]; Copper [PMID 20971185]; DDE [PMID 38092172]; FR900359 [PMID 37730182]; GW 3965 [PMID 31437187, 32123961]; GW 4064 [PMID 30611723]; GW 7647 [PMID 30611723, 31437187]; Ganoderic acid A [PMID 29852127]; Glucose [PMID 32613381]; LY294002 [PMID 16162944]; Mitotane [PMID 31312845].
SCD is affected by Morroniside [PMID 37769864]; N(alpha)-methyl-L-tryptophan [PMID 31054353]; N-Nitrosopyrrolidine [PMID 32234424]; N-nitrosodimethylamine [PMID 17547211]; Nicotine [PMID 23825647]; Resveratrol [PMID 19167446, 23651738]; Rosiglitazone [PMID 15855323, 17148569, 21559208, 21741058, 32613381, 35337807]; Sodium oleate [PMID 32613381]; Triton X-100 [PMID 29155129]; Yessotoxin [PMID 30679557]; acrylamide [PMID 32763439]; aflatoxin B1 [PMID 20106945, 21641981, 27153756]; all-trans-retinoic acid [PMID 11397803, 15498508, 20530235, 21123845, 21934132, 23830798 and 1 more]; amiodarone [PMID 21123845, 29248575, 32535746]; amitriptyline [PMID 16324787]; anthra[1,9-cd]pyrazol-6(2H)-one [PMID 16162944]; antimony(0) [PMID 17547211]; arachidonic acid [PMID 21457203]; aristolochic acid A [PMID 33212167]; arotinoid acid [PMID 11397803]; avobenzone [PMID 31016361]; azaspiracid [PMID 28939011]; benzo[a]pyrene [PMID 17690111, 20106945, 21632981, 22316170, 26238291, 27901495 and 1 more]; benzo[b]fluoranthene [PMID 17690111]; beta-naphthoflavone [PMID 31225620].
SCD is affected by betulin [PMID 27378817, 27447558]; bexarotene [PMID 17178900, 32123961]; bezafibrate [PMID 32613381]; bifenthrin [PMID 29554630]; bisphenol A [PMID 25181051, 27685785, 28657538, 29275510, 29718440, 30903817 and 7 more]; bisphenol F [PMID 34186270]; bortezomib [PMID 20977926]; brexpiprazole [PMID 37347510]; bupropion [PMID 16324787]; cadmium atom [PMID 23369406]; caffeine [PMID 35688186]; calcitriol [PMID 12798352]; carbamazepine [PMID 21123845]; chenodeoxycholic acid [PMID 33819548]; chloropicrin [PMID 26352163]; cholesterol [PMID 16162944]; chrysin [PMID 20816778]; cisplatin [PMID 22023808, 27392435, 27594783]; clavulanic acid [PMID 34767876]; clemizole [PMID 31312845]; clomipramine [PMID 16324787]; clopidogrel [PMID 31312845]; clozapine [PMID 16027736, 17052361]; cobalt dichloride [PMID 19320972, 19376846, 22202117, 22917661]; copper(II) chloride [PMID 34921933].
SCD is affected by coumestrol [PMID 19167446]; curcumin [PMID 20816778, 27208389]; cyclosporin A [PMID 20106945, 25562108, 33819548, 34681664]; cylindrospermopsin [PMID 24921660, 30905859]; cyproconazole [PMID 29995386]; deoxycholic acid [PMID 33819548]; deoxypodophyllotoxin [PMID 30148990]; dibenz[a,h]anthracene [PMID 17690111]; dibenzo[a,l]pyrene [PMID 16269432]; diethylstilbestrol [PMID 36621641]; dimethylarsinous acid [PMID 23487506]; dioxygen [PMID 24503013, 26087400]; dipotassium bis[mu-tartrato(4-)]diantimonate(2-) trihydrate [PMID 17547211]; diuron [PMID 24172598]; doxorubicin [PMID 29803840]; ellagic acid [PMID 20816778]; enilconazole [PMID 32201337]; entinostat [PMID 27188386]; ethanol [PMID 29476730]; ethyl methanesulfonate [PMID 23649840]; farnesol [PMID 30611723]; fatty acid [PMID 32739470]; ferulic acid [PMID 20816778]; fluoxetine [PMID 16324787, 37386098]; formaldehyde [PMID 23649840].
SCD is affected by fructose [PMID 18063403]; gemcitabine [PMID 17039268]; genistein [PMID 15257099, 15378649, 18847459, 20816778]; ginsenoside Re [PMID 21971952]; glycidyl methacrylate [PMID 36641056]; glycochenodeoxycholic acid [PMID 33819548]; glycocholic acid [PMID 33819548]; glycodeoxycholic acid [PMID 33819548]; haloperidol [PMID 16027736]; hexadecanoic acid [PMID 30547786, 32613381, 37769864]; imipramine [PMID 16324787]; indometacin [PMID 18299717, 32535746]; isobutanol [PMID 29432896]; isoflavones [PMID 16365062, 17374662]; ketoconazole [PMID 36621641, 37077353]; linoleic acid [PMID 21457203]; lipid [PMID 30140005]; metformin [PMID 36764371]; methotrexate [PMID 17400583]; methyl methanesulfonate [PMID 23649840, 26011545]; methylmercury chloride [PMID 23179753]; mirtazapine [PMID 16324787]; mono(2-ethylhexyl) phthalate [PMID 23118965, 31059758]; nefazodone [PMID 33819548]; nickel sulfate [PMID 22714537].
SCD is affected by ochratoxin A [PMID 19287073]; oleic acid [PMID 30547786, 30611723, 36423729, 38092172]; paracetamol [PMID 17202758, 21420995, 33387578, 33819548]; paraquat [PMID 34681664]; paxilline [PMID 32123961]; perfluorobutanesulfonic acid [PMID 35337807]; perfluorobutyric acid [PMID 35337807, 37806615]; perfluorodecanoic acid [PMID 35337807, 36423729]; perfluorododecanoic acid [PMID 23567314, 35337807]; perfluoroheptanoic acid [PMID 23567314, 35337807]; perfluorohexanesulfonic acid [PMID 35337807]; perfluorohexanoic acid [PMID 23567314, 35337807]; perfluorononanoic acid [PMID 23567314]; perfluorooctanesulfonamide [PMID 35337807]; perfluorooctanoic acid [PMID 25868421, 26879310, 34958885, 35337807, 37806615]; perfluoroundecanoic acid [PMID 35337807]; phenethyl isothiocyanate [PMID 26678675]; phenobarbital [PMID 27180240]; pioglitazone [PMID 32613381]; piroxicam [PMID 21858171]; potassium chromate [PMID 22079256, 22714537]; progesterone [PMID 18070364]; quercetin [PMID 21632981]; ribonucleotide; rofecoxib [PMID 17070997].
SCD is affected by sarin [PMID 19522546]; saroglitazar [PMID 32613381]; sirolimus [PMID 21245298]; sodium dodecyl sulfate [PMID 29155129]; sulconazole [PMID 31312845]; sulfluramid [PMID 35337807]; sulforaphane [PMID 34767876]; sunitinib [PMID 31533062]; tamibarotene [PMID 15498508]; temozolomide [PMID 31758290]; tert-butyl hydroperoxide [PMID 15336504]; testosterone [PMID 21457203]; testosterone enanthate [PMID 17440010]; thimerosal [PMID 27188386]; trichostatin A [PMID 27188386]; triclosan [PMID 30510588, 34681664]; tuberostemonine [PMID 37236577]; tunicamycin [PMID 22378314, 22414386]; ursodeoxycholic acid [PMID 24312631]; valproic acid [PMID 23179753, 25192806, 25716160, 25979313, 27188386, 28001369 and 1 more]; vandetanib [PMID 16052530]; vanillic acid [PMID 36764371]; vorinostat [PMID 27188386]; zinc dichloride [PMID 22202117].
SCD is in a complex with RORA.